HrcA regulon
Streptomyces coelicolor A3(2), RegPrecise 3

Biological process: Heat shock response
Effector: Heat shock
Regulator family: HrcA
Regulator locus tag: SCO2555
Regulog: HrcA - Streptomycetaceae
Regulator type: Transcription factor
Regulation mode: repressor
Size: 6 genes in 4 operons
Method: comparative genomics reconstruction; positions are relative to the first gene's start codon

Regulated operons:
Operon hrcA-dnaJ
  Site: CTGGCACTCGCGAGCCATGAGTGCCAG at -110 (score 6.2)
  hrcA (SCO2555): Heat shock response transcriptional regulator HrcA, HrcA family
  dnaJ (SCO2554): Chaperone protein DnaJ
Operon groL2
  Sites: CTTGCACTCGACCATGCCGAGTGCTAA at -189 (score 6.5); TTAGCACTCTGAAGGTGAGAGTGACAA at -153 (score 6.7)
  groL2 (SCO4296): Heat shock protein 60 family chaperone GroEL
Operon groS-groL
  Sites: TTGGCACTCCGCTTGACCGAGTGCTAA at -173 (score 6.6); CTGGCACTCCCCACTGGAGAGTGCCAA at -126 (score 7.1)
  groS (SCO4761): Heat shock protein 60 family co-chaperone GroES
  groL (SCO4762): Heat shock protein 60 family chaperone GroEL
Operon COG2331
  Site: TTAGCACTCATCGAGTGAGAGTGCCAG at -37 (score 6.6)
  COG2331 (SCO3187): Conserved hypothetical protein
